Possible Homo sapiens genes, matched automatically to the figure's text: DES

Caption: (a) Schematic illustration of the synthesis pathway for the functionalized COF (TAPT−DHPA−COF); (b) proposed mechanism for the catalytic production of furfural from D−xylose using TAPT−DHPA−COF; (c) mechanism of AlCl₃−catalyzed xylan conversion into furfural in a deep eutectic solvent (DES) system. The arrow represents the production pathway of furfural
Paper: Catalytic Production and Upgrading of Furfural: A Platform Compound. Peng Gan, et al. Int J Mol Sci. 2024 Nov;25(22). PMC11593448, F11
Pathway figure: Catalytic Production and Upgrading of Furfural: A Platform Compound
